# hsa-miR-4707-3p

Organism: Homo sapiens
Source: miRTarBase
Content: experimentally tested microRNA to target interactions; genes are those of the organism named

Weak evidence from HITS-CLIP, PMID 19536157 (3):
FAHD1, VTA1, ZBTB7B

Weak evidence from HITS-CLIP, PMID 22927820 (1):
- ENTPD4 (ectonucleoside triphosphate diphosphohydrolase 4)

Weak evidence from HITS-CLIP, PMID 23313552 (29):
ATP1B3, BHMT2, CEP104, CRISPLD2, DNAL1, GNB5, HMGB1, KIAA0930, KLHL7, LDHD, LINC00598, LPCAT1, MBD1, METTL21A, MICA, MRPL37, MYO1F, NUGGC, PTBP1, PTPN4, SANBR, SLC35F5, SPEM1, SUGP1, SYNPO2L,
TSPAN6, WDR59, ZBTB25, ZNF7

Weak evidence from HITS-CLIP, PMID 23706177 (3):
RNF40, SZT2, ZNF784

Weak evidence from HITS-CLIP, PMID 23824327 (37):
- BRMS1L (BRMS1 like transcriptional repressor)
- CD99 (CD99 molecule (Xg blood group))
- CPT1A (carnitine palmitoyltransferase 1A)
- CXorf38 (chromosome X open reading frame 38)
- DAAM2 (dishevelled associated activator of morphogenesis 2)
- DDX19B (DEAD-box helicase 19B)
- DPY19L4 (dpy-19 like 4)
- ERGIC1 (endoplasmic reticulum-golgi intermediate compartment 1)
- FBXO48 (F-box protein 48)
- GDPD1 (glycerophosphodiester phosphodiesterase domain containing 1)
- GTF2H2C (GTF2H2 family member C)
- HSPA4L (heat shock protein family A (Hsp70) member 4 like)
- IRGQ (immunity related GTPase Q)
- KREMEN1 (kringle containing transmembrane protein 1)
- LNPK (lunapark, ER junction formation factor)
- MED16 (mediator complex subunit 16)
- MFAP2 (microfibril associated protein 2)
- MFSD2A (MFSD2 lysolipid transporter A, lysophospholipid)
- MRPL17 (mitochondrial ribosomal protein L17)
- MYADM (myeloid associated differentiation marker)
- NFKBID (NFKB inhibitor delta)
- NFRKB (nuclear factor related to kappaB binding protein)
- NUP62 (nucleoporin 62)
- PGK1 (phosphoglycerate kinase 1)
- PIGM (phosphatidylinositol glycan anchor biosynthesis class M)
- PRKX (protein kinase cAMP-dependent X-linked catalytic subunit)
- RAB10 (RAB10, member RAS oncogene family)
- RANGAP1 (Ran GTPase activating protein 1)
- RBL1 (RB transcriptional corepressor like 1)
- SEC23B (SEC23 homolog B, COPII component)
- SPN (sialophorin)
- TIPE1 (TNF alpha induced protein 8 like 1)
- TMEM106B (transmembrane protein 106B)
- WDR53 (WD repeat domain 53)
- WNT2B (Wnt family member 2B)
- ZMYM4 (zinc finger MYM-type containing 4)
- ZNF677 (zinc finger protein 677)

Weak evidence from HITS-CLIP, PMID 27418678 (2):
DGKE ZNF257

Weak evidence from HITS-CLIP, PMID 28735896 (1):
P2RY11

Weak evidence from PAR-CLIP, PMID 20371350 (2):
PHF21B, MTRNR2L9

Weak evidence from PAR-CLIP, PMID 22012620 (4):
DDTL, G3BP1, PCYT2, WWC1

Weak evidence from PAR-CLIP, PMID 22100165 (1):
- SYT7 (synaptotagmin 7)

Weak evidence from PAR-CLIP, PMID 22291592 (2):
- DPYSL5 (dihydropyrimidinase like 5)
- KCNC3 (potassium voltage-gated channel subfamily C member 3)

Weak evidence from PAR-CLIP, PMID 23446348 (1):
SLC25A16

Weak evidence from PAR-CLIP, PMID 23592263 (4):
SEPTIN8, TRAF3, NQO2, THRA

Weak evidence from PAR-CLIP, PMID 24398324 (3):
- PIAS4 (protein inhibitor of activated STAT 4)
- MAFK (MAF bZIP transcription factor K)
- REXO1 (RNA exonuclease 1 homolog)

Weak evidence from PAR-CLIP, PMID 26701625 (6):
ARL17B, RAB3IP, CSK, UBE2I, PITPNM3, CAPN15

Weak evidence from PAR-CLIP, PMID 27292025 (5):
- ACOT9 (acyl-CoA thioesterase 9)
- DIS3L (DIS3 like exosome 3'-5' exoribonuclease)
- DPP9 (dipeptidyl peptidase 9)
- PROSER3 (proline and serine rich 3)
- XKR4 (XK related 4)
